Pathway: molybdopterin biosynthesis
Organism: Listeria monocytogenes serotype 4b (strain F2365)

Class: Cofactor biosynthesis

Member: GTP 3',8-cyclase, gene moaA (LMOf2365_1068), UniProt Q721B9, EC 4.1.99.22
  GTP + AH2 + S-adenosyl-L-methionine = (8S)-3',8-cyclo-7,8-dihydroguanosine 5'-triphosphate + 5'-deoxyadenosine + L-methionine + A + H(+) [RHEA:49576]
  Cofactors: [4Fe-4S] cluster
  Evidence for the pathway: by sequence model
Member: Cyclic pyranopterin monophosphate synthase, gene moaC (LMOf2365_1067), UniProt Q721C0, EC 4.6.1.17
  (8S)-3',8-cyclo-7,8-dihydroguanosine 5'-triphosphate = cyclic pyranopterin phosphate + diphosphate [RHEA:49580]
  Evidence for the pathway: by sequence model
